Pathway: riboflavin biosynthesis
Organism: Synechococcus elongatus (strain ATCC 33912 / PCC 7942 / FACHB-805) (Anacystis nidulans R2)

Class: Cofactor biosynthesis

Sub-pathway: riboflavin from 2-hydroxy-3-oxobutyl phosphate and 5-amino-6-(D-ribitylamino)uracil
Step 1 of 2: 6,7-dimethyl-8-ribityllumazine synthase, gene ribH (Synpcc7942_2244), UniProt Q31KZ5, EC 2.5.1.78
  (2S)-2-hydroxy-3-oxobutyl phosphate + 5-amino-6-(D-ribitylamino)uracil = 6,7-dimethyl-8-(1-D-ribityl)lumazine + phosphate + 2 H2O + H(+) [RHEA:26152]
  Function: Catalyzes the formation of 6,7-dimethyl-8-ribityllumazine by condensation of 5-amino-6-(D-ribitylamino)uracil with 3,4-dihydroxy-2-butanone 4-phosphate. This is the penultimate step in the biosynthesis of riboflavin.
  Evidence for the pathway: by sequence model
